Glutamyl-tRNA synthetase (gltX, PA3134); also called Glutamate--tRNA ligase, GluRS

Organism: Pseudomonas aeruginosa PAO1
Location: Cytoplasm
General function: Involved in nucleotide binding
Specific function: Catalyzes the attachment of glutamate to tRNA(Glu) in a two-step reaction:glutamate is first activated by ATP to form Glu-AMP and then transferred to the acceptor end of tRNA(Glu)

Reactions:
L-Glutamic acid + Adenosine triphosphate + Hydrogen ion + tRNA(Glu) + L-Glutamate => Pyrophosphate + Adenosine monophosphate + L-glutamyl-tRNA(Glu)
8 L-Glutamic acid + 8 Hydrogen ion + 8 Adenosine triphosphate + 8 tRNA(Glu) + 8 L-Glutamate => 8 Adenosine monophosphate + 8 Pyrophosphate + 8 L-glutamyl-tRNA(Glu)
a tRNAglu + L-glutamate + ATP + H+ => an L-glutamyl-[tRNAGlu] + AMP + diphosphate

Metabolites:
Adenosine monophosphate; Adenosine triphosphate; Hydrogen ion; L-Glutamate; L-Glutamyl-tRNA(Glu); Pyrophosphate

Gene Ontology:
Component: cell part; cytoplasm; intracellular part
Function: adenyl nucleotide binding; adenyl ribonucleotide binding; aminoacyl-tRNA ligase activity; ATP binding; binding; catalytic activity; glutamate-tRNA ligase activity; ligase activity; ligase activity, forming aminoacyl-tRNA and related compounds; ligase activity, forming carbon-oxygen bonds; nucleoside binding; nucleotide binding; purine nucleoside binding
Process: biosynthetic process; cellular macromolecule biosynthetic process; cellular macromolecule metabolic process; glutamyl-tRNA aminoacylation; macromolecule biosynthetic process; macromolecule metabolic process; metabolic process; ncRNA metabolic process; RNA metabolic process; translation; tRNA aminoacylation; tRNA aminoacylation for protein translation; tRNA metabolic process